# WIN VI
KEGG compound C06490
Also called: WIN 52035; 5-(5-(4-(4,5-Dihydro-2-oxazoly)phenoxy)pentyl)-3-methylisoxazole

Properties:
  Formula: C18H22N2O3
  Exact mass: 314.163
  Mol weight: 314.3789

Cross-references:
  PubChem: 8721
  ChEBI: 10028
  PDB-CCD: W35[PDBj]
  NIKKAJI: J294.090F
